Reaction: ATP + N-Ribosylnicotinamide <-> ADP + Nicotinamide nucleotide (SABIO-RK)

Salmonella enterica: ribosylnicotinamide kinase (EC 2.7.1.22).
  - ATP + N-Ribosylnicotinamide => ADP + Nicotinamide nucleotide; rate law Michaelis-Menten; recombinant; pH 7.6, 37 °C; concentration(N-Ribosylnicotinamide) 0.001 M, Km(ATP) 0.0012 ± 0.0002 M, concentration(ATP) 0 to 0.0075 M
  - N-Ribosylnicotinamide + ATP => Nicotinamide nucleotide + ADP; rate law Michaelis-Menten; recombinant; pH 7.6, 37 °C; concentration(Nicotinamide nucleotide) 0 to 0.00105 M, Km(Nicotinamide nucleotide) 8e-05 ± 2e-05 M, concentration(ATP) 0.001 M